sphinga-(4E,8E)-dienine + a fatty acyl-CoA = an N-acyl-sphinga-4,8-dienine + CoA + H(+)
Rhea reaction RHEA:76539

Left side:
- sphinga-(4E,8E)-dienine [sphinga-4E,8E-dienine(1+)]: CHEBI:72758; formula C18H36NO2, charge 1; SMILES CCCCCCCCC/C=C/CC/C=C/[C@@H](O)[C@@H]([NH3+])CO
- a fatty acyl-CoA [fatty acyl-CoA(4−)]: CHEBI:77636; formula C22H31N7O17P3SR, charge -4; SMILES *C(=O)SCCNC(=O)CCNC(=O)[C@H](O)C(C)(C)COP(=O)([O-])OP(=O)([O-])OC[C@H]1O[C@@H](n2cnc3c(N)ncnc32)[C@H](O)[C@@H]1OP(=O)([O-])[O-]
Right side:
- an N-acyl-sphinga-4,8-dienine [N-acyl-sphinga-4,8-dienine]: CHEBI:195273; formula C19H34NO3R, charge 0; SMILES [1*]C(=O)N[C@@H](CO)[C@H](O)/C=C/CC/C=C/CCCCCCCCC
- CoA [coenzyme A(4−)]: CHEBI:57287; formula C21H32N7O16P3S, charge -4; SMILES CC(C)(COP(=O)([O-])OP(=O)([O-])OC[C@H]1O[C@@H](n2cnc3c(N)ncnc32)[C@H](O)[C@@H]1OP(=O)([O-])[O-])[C@@H](O)C(=O)NCCC(=O)NCCS
- H(+) [hydron]: CHEBI:15378; formula H, charge 1; SMILES [H+]
Reaction SMILES (left to right): CCCCCCCCC/C=C/CC/C=C/[C@@H](O)[C@@H]([NH3+])CO.*C(=O)SCCNC(=O)CCNC(=O)[C@H](O)C(C)(C)COP(=O)([O-])OP(=O)([O-])OC[C@H]1O[C@@H](N2C=NC3=C2N=CN=C3N)[C@H](O)[C@@H]1OP(=O)([O-])[O-]>>[1*]C(=O)N[C@@H](CO)[C@H](O)/C=C/CC/C=C/CCCCCCCCC.CC(C)(COP(=O)([O-])OP(=O)([O-])OC[C@H]1O[C@@H](N2C=NC3=C2N=CN=C3N)[C@H](O)[C@@H]1OP(=O)([O-])[O-])[C@@H](O)C(=O)NCCC(=O)NCCS.[H+]
Status: approved, chemically balanced.
Cross-references: MetaCyc RXN-20405
Specific form of: a sphingoid base + a fatty acyl-CoA = an N-acyl-sphingoid base + CoA + H(+) (RHEA:53424)
General form of 2 reaction(s):
- sphinga-(4E,8E)-dienine + hexadecanoyl-CoA = N-hexadecanoylsphinga-(4E,8E)-dienine + CoA + H(+) (RHEA:65620)
- sphinga-(4E,8E)-dienine + tetracosanoyl-CoA = N-tetracosanoylsphinga-(4E,8E)-dienine + CoA + H(+) (RHEA:65636)

Literature: PMID:26635357
